Organism: Homo sapiens

Receptors in cell-cell communication lists:
1. PTPRD (Receptor-type tyrosine-protein phosphatase delta): listed by ConnectomeDB2025, LIANA consensus, NicheNet v2, connectomeDB2020; plasma membrane ligand; PMID 26004511
2. PTPRS (Receptor-type tyrosine-protein phosphatase S): listed by CellChatDB v2, CellPhoneDB v5, OmniPath ligrecextra; SLITRK signalling; secreted signaling; Signaling by SLIT and NTRK-like protein; ligand-receptor; PMID 30648269, 30822649, 29100073, 34966732

Ligand: SLITRK5
Protein name: SLIT and NTRK-like protein 5